Pathway: D-ribose degradation
Organism: Limosilactobacillus reuteri subsp. reuteri (strain JCM 1112) (Lactobacillus reuteri)

Class: Carbohydrate metabolism

Sub-pathway: D-ribose 5-phosphate from beta-D-ribopyranose
Step 1 of 2: D-ribose pyranase, gene rbsD (LAR_0400), UniProt B2G634, EC 5.4.99.62
  beta-D-ribopyranose = beta-D-ribofuranose [RHEA:25432]
  Location: Cytoplasm
  Function: Catalyzes the interconversion of beta-pyran and beta-furan forms of D-ribose.
  Evidence for the pathway: by sequence model
